Putative xanthine dehydrogenase yagS FAD-binding subunit (yagS, PA1932)

Organism: Pseudomonas aeruginosa PAO1
General function: Involved in flavin adenine dinucleotide binding
Specific function: Xanthine + NAD(+) + H(2)O = urate + NADH

Metabolites:
Hydrogen ion; Hypoxanthine; NAD; NADH; Uric acid; Water; Xanthine

Gene Ontology:
Function: adenyl nucleotide binding; binding; catalytic activity; FAD or FADH2 binding; nucleoside binding; oxidoreductase activity; purine nucleoside binding
Process: metabolic process; oxidation reduction